Organism: Homo sapiens
Category: Metabolite Pathway / Drug Action

Description:
Pilocarpine, commonly known as Isopto Carpine, is a muscarinic cholinergic agonist that regularly comes as an eye drop for intraocular pressure, Glaucoma, or to induce miosis. Pilocarpine is an agonist of muscarinic acetylcholine receptors subtype M1, M2, and M3. It is also a partial agonist for M4 muscarinic acetylcholine receptor. However approximately 60% to 75% of muscarinic acetylcholine receptors in the ciliary and iris sphincter muscles of the eye are the M3 subtype. By activating these receptors, the iris and ciliary muscles contract causing miosis, spasm of accommodation, and may cause a rise in intraocular pressure followed by a persistent fall. Muscarinic acetylcholine receptors M3 are coupled to the Gq signaling cascade. The activation of this leads to the acitvation of phospholipase C, which converts Phosphatidylinositol (3,4,5)-trisphosphate to inositol (3,4,5)-trisphosphate (IP3) and diacylglycerol (DAG). IP3 activates IP3 receptors on the sarcoplasmic reticulum leading to the release of stored calcium into the cytosol. DAG activates protein kinase C (PKC). One of the downstream effects of PKC include activation of calcium channels on the membrane, leading to influx of calcium ions into the cytosol. Both IP3 and DAG increase cytosolic levels of calcium which then binds to calmodulin to create a calcium-calmodulin complex. Muscle contraction and relaxation are controlled by the enzymes myosin kinase and myosin phosphatase. Myosin kinase phosphorylates myosin light chain, leading to interaction between actin and myosin, producing muscle contraction. Myosin phosphorylase dephosphorylates the phosphorylated myosin light chain, preventing interaction with actin, producing muscle relaxation. The calcium-calmodulin activates myosin kinase, leading to increased phosphorylation of myosin light chain and more muscle contraction. The activation of muscarinic acetylcholine receptor M3 continues to activate myosin kinase which leads to continued contractions of the ciliary or iris sphincter muscles. Pilocarpine is also an agonist of the muscarinic acetylcholine receptors M1, M2, and M4, however, they are much less present within the ciliary and iris sphincter muscles. M1 is also Gq coupled so has the same mechanism. M2 and M4 inhibit Adenylate cyclase, but that is not important in the contraction of the eye muscles. Pilocarpine is also only a partial agonist of M4. Pilocarpine is typically administered as an opyhalmalic solution, but comes in tablet form as well. Some side effects of using pilocarpine may include cheat pain, fainting, headache, and nausea.

Proteins:
Inositol 1,4,5-trisphosphate receptor type 1 (ITPR1, Q14643); Protein kinase C alpha type (PRKCA, P17252); Voltage-dependent P/Q-type calcium channel subunit alpha-1A (CACNA1A, O00555); Voltage-dependent L-type calcium channel subunit beta-1 (CACNB1, Q02641); Voltage-dependent calcium channel subunit alpha-2/delta-2 (CACNA2D2, Q9NY47); Myosin light chain kinase, smooth muscle (MYLK, Q15746); Muscarinic acetylcholine receptor M3 (CHRM3, P20309); Myosin light chain 3 (MYL3, P08590); Calmodulin-1 (CALM1, P0DP23); Serine/threonine-protein phosphatase PP1-beta catalytic subunit (PPP1CB, P62140); Phospholipase; Calmodulin; Kinase

Genes in the diagram:
GNAQ, PLCB1

Compounds and other labels in the diagram:
Activation; Calcium; diacylglycerol; Inositol 1,4,5-trisphosphate; Magnesium; Manganese; Phosphatidylinositol 4,5-bisphosphate; Pilocarpine; Protein

References:
PMID 29126136, PMID 6385987, PMID 7925473, PMID 12508121, PMID 3417683, PMID 3357795, PMID 2789520, PMID 11118617, PMID 10760467, PMID 9628581

Pathway: Pilocarpine M3 Iris Sphincter Muscle Constriction Action Pathway (SMP0126358, PW127953)